Regulon: AgaR regulon
Organism: Escherichia coli str. K-12 substr. MG1655
Source: RegPrecise 3
Regulator type: Transcription factor
Regulation mode: repressor
Size: 9 genes in 3 operons
Method: comparative genomics reconstruction; positions are relative to the first gene's start codon
Biological process: N-acetylgalactosamine utilization
Effector: N-acetylgalactosamine-6-phosphate; Galactosamine-6-phosphate
Regulator family: DeoR
Regulator locus tag: b3131
Regulog: AgaR - Enterobacteriales

Regulated operons:
Operon agaR
  Site: GAAATGAAACGAAAG at -34 (score -1.1)
  agaR (b3131): Transcriptional repressor of N-acetylgalactosamine utilization, DeoR family
Operon agaZ-agaV
  Sites: CTTTCGTTTCATTTC at -229 (score 5.9); CTTTCATTATGTTTC at -134 (score 5.4); CTTTCGTTTTATTTT at -90 (score 5.9)
  agaZ (b3132): Tagatose-6-phosphate kinase (EC 2.7.1.144)
  agaV (b3133): PTS system, N-acetylgalactosamine-specific IIB component (EC 2.7.1.69)
Operon agaS-agaY-agaB-agaC-agaD-agaI
  Sites: ATTTCGTTTTATTTC at -150 (score 5.6); CTTTCAGTTTCTTTT at -119 (score 5.1)
  agaS (b3136): Galactosamine-6-phosphate isomerase (EC 5.3.1.-)
  agaY (b3137): Tagatose-1,6-bisphosphate aldolase (EC 4.1.2.-)
  agaB (b3138): PTS system, galactosamine-specific IIB component (EC 2.7.1.69)
  agaC (b3139): PTS system, galactosamine-specific IIC component (EC 2.7.1.69)
  agaD (b3140): PTS system, galactosamine-specific IID component (EC 2.7.1.69)
  agaI (b3141): Galactosamine-6-phosphate isomerase (EC 5.3.1.-)
